Reaction: (E)-hex-2-enal + NADP(+) + H2O = hexanoate + NADPH
Not balanced or not checked.
Compounds:
- (E)-hex-2-enal (MNXM1369480; chebi:28913), C6H10O, charge 0, SMILES CCC/C=C/C=O
- NADP(+) (MNXM5; chebi:58349), C21H25N7O17P3, charge -3, SMILES NC(=O)C1=CC=C[N+]([C@@H]2O[C@H](COP(=O)([O-])OP(=O)([O-])OC[C@H]3O[C@@H](N4C=NC5=C4N=CN=C5N)[C@H](OP(=O)([O-])[O-])[C@@H]3O)[C@@H](O)[C@H]2O)=C1
- H2O (WATER; mnx:WATER), H2O, charge 0, SMILES [H]O[H]
- hexanoate (MNXM1653; chebi:17120), C6H11O2, charge -1, SMILES CCCCCC(=O)[O-]
- NADPH (MNXM738702; chebi:57783), C21H26N7O17P3, charge -4, SMILES NC(=O)C1=CN([C@@H]2O[C@H](COP(=O)([O-])OP(=O)([O-])OC[C@H]3O[C@@H](N4C=NC5=C4N=CN=C5N)[C@H](OP(=O)([O-])[O-])[C@@H]3O)[C@@H](O)[C@H]2O)C=CC1

The same reaction in each source database:
- ModelSEED: H2O + NADP + Leaf aldehyde = NADPH + Hexanoate

Names: aldehyde dehydrogenase [NAD(P)+]; ALDEHYDE-DEHYDROGENASE-NADORNOP+-RXN.c.metaexp.HEXANOATE_NADP_NADPH_TRANS-2-HEXENAL; ALDH; aldehyde:NAD(P)+ oxidoreductase; aldehyde dehydrogenase [NAD(P)(+)]
EC numbers: 1.2.1.5 (aldehyde dehydrogenase [NAD(P)(+)])
Source identifiers: ModelSEED rxn36649
MetaNetX MNXR181957
